BioModels BIOMD0000000278, file lemaire04_addOPG.xml: Lemaire2004_BoneRemodeling_addOPG

This a model from the article:
Modeling the interactions between osteoblast and osteoclast activities in bone remodeling.
Lemaire V, Tobin FL, Greller LD, Cho CR, Suva LJ. J Theor Biol.2004 Aug 7;229(3):293-309. 15234198,
Abstract:
We propose a mathematical model explaining the interactions between osteoblasts and osteoclasts, two cell types specialized in the maintenance of the bone integrity. Bone is a dynamic, living tissue whose structure and shape continuously evolves during life. It has the ability to change architecture by removal of old bone and replacement with newly formed bone in a localized process called remodeling. The model described here is based on the idea that the relative proportions of immature and mature osteoblasts control the degree of osteoclastic activity. In addition, osteoclasts control osteoblasts differentially depending on their stage of differentiation. Despite the tremendous complexity of the bone regulatory system and its fragmentary understanding, we obtain surprisingly good correlations between the model simulations and the experimental observations extracted from the literature. The model results corroborate all behaviors of the bone remodeling system that we have simulated, including the tight coupling between osteoblasts and osteoclasts, the catabolic effect induced by continuous administration of PTH, the catabolic action of RANKL, as well as its reversal by soluble antagonist OPG. The model is also able to simulate metabolic bone diseases such as estrogen deficiency, vitamin D deficiency, senescence and glucocorticoid excess. Conversely, possible routes for therapeutic interventions are tested and evaluated. Our model confirms that anti-resorptive therapies are unable to partially restore bone loss, whereas bone formation therapies yield better results. The model enables us to determine and evaluate potential therapies based on their efficacy. In particular, the model predicts that combinations of anti-resorptive and anabolic therapies provide significant benefits compared with monotherapy, especially for certain type of skeletal disease. Finally, the model clearly indicates that increasing the size of the pool of preosteoblasts is an essential ingredient for the therapeutic manipulation of bone formation. This model was conceived as the first step in a bone turnover modeling platform. These initial modeling results are extremely encouraging and lead us to proceed with additional explorations into bone turnover and skeletal remodeling.
This model is an extension of the core model in which, the Osteoprotegerin-OPGs (I_O) are being added constantly from day 20 to day 80 (i.e for 60 days) at 200000pM/day. The model reproduces (Figure 8 of the curation figure), the middle plot of Figure 2C of the reference publication.

Compartments: Compartment (size 1)

Species
- Responding_Osteoblasts: symbol R; initial 0.0007734
- Active_Osteoblasts: symbol B; initial 0.0007282
- Active_Osteoclasts: symbol C; initial 0.0009127

Rules and equations
- I_O = {200000 if time > 20 and time <= 80; otherwise 0}
- D_B = f0 * d_B
- Phi_C = (C + f0 * C_s) / (C + C_s)
- Phi_L = k3 / k4 * K_L_P * Phi_P * B / (1 + k3 * K / k4 + k1 / (k2 * kO) * (I_O + K_O_P * R / Phi_P)) * (1 + I_L / r_L)
- Phi_P = (Pbar + P_O) / (Pbar + P_S)
- Pbar = I_P / k_P
- P_O = S_P / k_P
- P_S = k6 / k5
- d(R)/dt = D_R * Phi_C - D_B * R / Phi_C
- d(B)/dt = D_B * R / Phi_C - k_B * B
- d(C)/dt = D_C * Phi_L - D_A * Phi_C * C

Parameters
C_s = 0.005; D_A = 0.7; d_B = 0.7; D_C = 0.0021; D_R = 0.0007; f0 = 0.05; I_L = 0; I_P = 0; K = 10; k1 = 0.01; k2 = 10; k3 = 0.00058
k4 = 0.017; k5 = 0.02; k6 = 3; k_B = 0.189; K_L_P = 3e+06; kO = 0.35; K_O_P = 200000; k_P = 86; r_L = 1000; S_P = 250